SNORD77 (Homo sapiens): relations recorded in Comparative Toxicogenomics Database

SNORD77 is affected by (-)-epigallocatechin 3-gallate [PMID 22079256]; 17beta-estradiol [PMID 31614463]; potassium chromate [PMID 22079256]; sodium arsenite [PMID 25266719]; valproic acid [PMID 29154799].